# Fes (Fes proto-oncogene, tyrosine kinase)

Organism: Mus musculus
Source: PhosphoSitePlus kinase-substrate dataset
Notation: residue and position, then seven residues on each side, with modifiable residues in lower case

Substrates (2):
- Hcls1 (hematopoietic cell specific Lyn substrate 1): Y405 DEDAEGDyEDVLEPE (in vitro); Y388 EPEtEPDyEDVGELD (in vitro)
- Pecam1 (platelet/endothelial cell adhesion molecule 1): Y702 TRATETVysEIRKVD (in vitro); Y717 PNLMENRysRTEGSL (in vitro); Y717 PNLMENRysRTEGSL (in vivo, human kinase)
